Curated chemical-gene interactions, Comparative Toxicogenomics Database
Organism: Mus musculus

The compound results in increased expression of mRNA:
- Atxn3, Cyld, Desi2, Otud7b, Park7, Ubxn1, Usp50, Yod1 (PMID 33269387)
- Arg2, Gdf9, Gml2, Mmd2, Mmp9, Pign (PMID 22841776)
- Adipoq, Fabp4, Lpl (PMID 16643890)
- C3, Clu, Gjb2 (PMID 12370124)
- Areg (PMID 19022889)
- Esr1 (PMID 25571714)
- Fgf8 (PMID 29990529)
- Ido1 (PMID 18367319)
- Itgb3 (PMID 26603317)

The compound results in decreased expression of mRNA:
- Otub2, Otud3, Otud5, Otud7a, Tnfaip3, Usp13, Usp19, Usp20, Usp25, Usp33, Usp5, Usp7, Usp8, Usp9x, Vcpip1 (PMID 33269387)
- Cacna1h, Cacna1i (PMID 21228613)
- Col1a2, Tnfsf11 (PMID 19401787)
- Tgfb1, Tnf (PMID 31583774)
- Cyp26a1 (PMID 29990529)
- Lif (PMID 26603317)

The compound results in increased expression of protein:
- Ctnnb1, Esr1 (PMID 25571714)
- Cyp1a1, Nqo1 (PMID 24481452)
- Ptgs2 (PMID 17549036)

The compound binds to protein:
- Ahr (PMID 24481452)
- Esr1 (PMID 15161930)

The compound affects the expression of mRNA:
- Ctsk, Runx2 (PMID 17166402)

The compound results in increased phosphorylation of protein:
- Mapk1, Mapk3 (PMID 17174166)

The compound affects the localization of protein:
- Ahr (PMID 24481452)

The compound results in decreased expression of protein:
- Esr1 (PMID 26879975)

Interactions in context:
- the compound affects the reaction [[APOE protein affects the susceptibility to Dietary Fats] which affects the expression of ACTA2 protein] (PMID 32828944)
- the compound inhibits the reaction [Methylcholanthrene binds to AHR protein] (PMID 24481452)
- [APC protein affects the susceptibility to the compound] which affects the expression of ALOX5 mRNA (PMID 24431404)
- APC protein affects the susceptibility to the compound (PMID 24431404)
- [APC protein affects the susceptibility to the compound] which affects the expression of CCL6 mRNA (PMID 24431404)
- [APC protein affects the susceptibility to the compound] which affects the expression of CCND1 mRNA (PMID 24431404)
- [APC protein affects the susceptibility to the compound] which affects the expression of CD24 mRNA (PMID 24431404)
- [APC protein affects the susceptibility to the compound] which affects the expression of CD24 protein (PMID 24431404)
- [APC protein affects the susceptibility to the compound] which affects the expression of CD44 mRNA (PMID 24431404)
- [APC protein affects the susceptibility to the compound] which affects the expression of CD44 protein (PMID 24431404)
- [APC protein affects the susceptibility to the compound] which affects the expression of CTNNB1 mRNA (PMID 24431404)
- [APC protein affects the susceptibility to the compound] which affects the expression of EPCAM mRNA (PMID 24431404)
- [APC protein affects the susceptibility to the compound] which affects the expression of EPCAM protein (PMID 24431404)
- [APC protein affects the susceptibility to the compound] which affects the expression of ESR2 protein (PMID 24431404)
- [APC protein affects the susceptibility to the compound] which affects the expression of LAMB1 mRNA (PMID 24431404)
- [APC protein affects the susceptibility to the compound] which affects the expression of LGR5 mRNA (PMID 24431404)
- [APC protein affects the susceptibility to the compound] which affects the expression of LGR5 protein (PMID 24431404)
- [APC protein affects the susceptibility to the compound] which affects the expression of PCNA protein (PMID 24431404)
- [APC protein affects the susceptibility to the compound] which affects the expression of PTGES mRNA (PMID 24431404)
- [APC protein affects the susceptibility to the compound] which affects the expression of PTGS2 mRNA (PMID 24431404)
- [APC protein affects the susceptibility to the compound] which affects the expression of PTGS2 protein (PMID 24431404)
- the compound affects the reaction [[APOE protein affects the susceptibility to Dietary Fats] which affects the expression of CD68 protein] (PMID 32828944)
- the compound affects the reaction [[APOE protein affects the susceptibility to Dietary Fats] which affects the expression of ICAM1 protein] (PMID 32828944)
- the compound affects the reaction [[APOE protein affects the susceptibility to Dietary Fats] which affects the expression of IL6 protein] (PMID 32828944)
- the compound affects the reaction [[APOE protein affects the susceptibility to Dietary Fats] which affects the expression of VCAM1 protein] (PMID 32828944)
- the compound affects the reaction [[APOE protein affects the susceptibility to Dietary Fats] which affects the phosphorylation of STAT3 protein] (PMID 32828944)
- the compound affects the reaction [[APOE protein affects the susceptibility to IL6 protein] which affects the phosphorylation of STAT3 protein] (PMID 32828944)
- the compound inhibits the reaction [Estrogens, Conjugated (USP) results in increased expression of AREG mRNA] (PMID 19022889)
- ARNT protein affects the reaction [the compound results in increased expression of CYP1A1 protein] (PMID 24481452)
- ARNT protein affects the reaction [the compound results in increased expression of NQO1 protein] (PMID 24481452)
- [SOD1 protein mutant form affects the susceptibility to the compound] which results in decreased expression of BAP1 mRNA (PMID 33269387)
- the compound inhibits the reaction [IL1B protein results in increased expression of BCL3 mRNA] (PMID 12072388)
- Fulvestrant inhibits the reaction [the compound inhibits the reaction [IL1B protein results in increased expression of CCL20 protein]] (PMID 24722370)
- the compound inhibits the reaction [IL1B protein results in increased expression of CCL20 protein] (PMID 24722370)
- the compound inhibits the reaction [Lipopolysaccharides results in increased expression of CD40 protein] (PMID 16081843)
- the compound inhibits the reaction [Lipopolysaccharides results in increased expression of CD80 protein] (PMID 16081843)
- the compound inhibits the reaction [Lipopolysaccharides results in increased expression of CD86 protein] (PMID 16081843)
- IWR-1 compound inhibits the reaction [the compound inhibits the reaction [[1-Methyl-3-isobutylxanthine co-treated with Dexamethasone co-treated with INS1 protein] results in increased expression of CEBPA protein]] (PMID 31470850)
- the compound inhibits the reaction [[1-Methyl-3-isobutylxanthine co-treated with Dexamethasone co-treated with INS1 protein] results in increased expression of CEBPA protein] (PMID 31470850)
- the compound inhibits the reaction [IL1B protein results in increased expression of CISH mRNA] (PMID 12072388)
- IWR-1 compound inhibits the reaction [the compound inhibits the reaction [[1-Methyl-3-isobutylxanthine co-treated with Dexamethasone co-treated with INS1 protein] results in decreased expression of CTNNB1 protein]] (PMID 31470850)
- the compound inhibits the reaction [[1-Methyl-3-isobutylxanthine co-treated with Dexamethasone co-treated with INS1 protein] results in decreased expression of CTNNB1 protein] (PMID 31470850)
- the compound inhibits the reaction [lipopolysaccharide, E. coli O26-B6 results in increased expression of CXCL10 mRNA] (PMID 19533603)
- the compound inhibits the reaction [lipopolysaccharide, E. coli O26-B6 results in increased expression of CXCL10 protein] (PMID 19533603)
- the compound inhibits the reaction [IL1B protein results in increased expression of CXCL5 mRNA] (PMID 12072388)
- [SOD1 protein mutant form affects the susceptibility to the compound] which results in decreased expression of CYLD mRNA (PMID 33269387)
- [Progesterone co-treated with the compound] results in increased expression of DEFB1 mRNA (PMID 18367319)
- ERBB2 protein results in decreased susceptibility to the compound (PMID 16609042)
- the compound affects the reaction [Oxygen deficiency affects the expression of ESR1 protein alternative form] (PMID 28859903)
- the compound binds to and affects the folding of ESR1 protein mutant form (PMID 27721470)
- [the compound co-treated with Estradiol] results in decreased expression of ESR1 protein (PMID 26879975)
- [the compound co-treated with Oxygen deficiency] results in increased expression of ESR1 protein (PMID 24846829)
- the compound inhibits the reaction [Oxygen deficiency results in decreased expression of ESR1 mRNA] (PMID 24846829)
- ESR2 protein affects the reaction [the compound inhibits the reaction [Streptozocin results in decreased secretion of MMP2 protein]] (PMID 23471663)
- the compound binds to and affects the activity of ESR2 protein alternative form (PMID 15924412)
- the compound inhibits the reaction [Oxygen deficiency results in increased expression of ESR2 mRNA] (PMID 24846829)
- the compound inhibits the reaction [Oxygen deficiency results in increased expression of ESR2 protein] (PMID 24846829)
- the compound affects the reaction [[1-Methyl-3-isobutylxanthine co-treated with Dexamethasone co-treated with INS1 protein] results in increased expression of FABP4 protein] (PMID 31470850)
- the compound inhibits the reaction [TGFB1 protein results in increased expression of FN1 mRNA] (PMID 15920148)
- the compound inhibits the reaction [Oxygen deficiency results in increased expression of GPER1 mRNA] (PMID 24846829)
- the compound inhibits the reaction [Estradiol results in increased expression of GREB1 mRNA] (PMID 26879975)
- the compound inhibits the reaction [Estradiol results in increased expression of IDO1 mRNA] (PMID 18367319)
- Fulvestrant inhibits the reaction [the compound inhibits the reaction [IL1B protein results in increased phosphorylation of and affects the localization of RELA protein]] (PMID 24722370)
- [the compound co-treated with IL1B protein] results in increased expression of PTGDS mRNA (PMID 12072388)
- the compound inhibits the reaction [IL1B protein results in increased expression of PLK3 mRNA] (PMID 12072388)
- the compound inhibits the reaction [IL1B protein results in increased phosphorylation of and affects the localization of RELA protein] (PMID 24722370)
- the compound inhibits the reaction [IL6 protein results in increased phosphorylation of and affects the localization of STAT3 protein] (PMID 32828944)
- the compound inhibits the reaction [IL6 protein results in increased phosphorylation of STAT3 protein] (PMID 32828944)
- the compound inhibits the reaction [lipopolysaccharide, E. coli O26-B6 results in increased expression of IL6 mRNA] (PMID 19533603)
- the compound inhibits the reaction [lipopolysaccharide, E. coli O26-B6 results in increased expression of IL6 protein] (PMID 19533603)
- the compound inhibits the reaction [Lipopolysaccharides results in increased secretion of IL6 mRNA] (PMID 15953991)
- the compound inhibits the reaction [Lipopolysaccharides results in increased secretion of IL6 protein] (PMID 15953991)
- IWR-1 compound inhibits the reaction [the compound inhibits the reaction [[1-Methyl-3-isobutylxanthine co-treated with Dexamethasone co-treated with INS1 protein] results in increased expression of PPARG protein]] (PMID 31470850)
- the compound inhibits the reaction [[1-Methyl-3-isobutylxanthine co-treated with Dexamethasone co-treated with INS1 protein] results in increased expression of PPARG protein] (PMID 31470850)
- U 0126 inhibits the reaction [the compound results in increased phosphorylation of MAPK1 protein] (PMID 17174166)
- U 0126 inhibits the reaction [the compound results in increased phosphorylation of MAPK3 protein] (PMID 17174166)
- 2-(2-amino-3-methoxyphenyl)-4H-1-benzopyran-4-one inhibits the reaction [the compound inhibits the reaction [Streptozocin results in decreased secretion of MMP2 protein]] (PMID 23471663)
- the compound inhibits the reaction [Streptozocin results in decreased expression of MMP2 mRNA] (PMID 23471663)
- the compound inhibits the reaction [Streptozocin results in decreased secretion of MMP2 protein] (PMID 23471663)
- the compound inhibits the reaction [Lipopolysaccharides results in increased phosphorylation of NFKBIA protein] (PMID 31470850)
- SFRP5 protein affects the reaction [the compound inhibits the reaction [Lipopolysaccharides results in increased phosphorylation of NFKBIA protein]] (PMID 31470850)
- [SOD1 protein mutant form affects the susceptibility to the compound] which results in increased expression of OTUD1 mRNA (PMID 33269387)
- [SOD1 protein mutant form affects the susceptibility to the compound] which results in decreased expression of OTUD3 mRNA (PMID 33269387)
- [SOD1 protein mutant form affects the susceptibility to the compound] which results in increased expression of OTUD7B mRNA (PMID 33269387)
- the compound inhibits the reaction [Estradiol results in increased expression of P2RY14 mRNA] (PMID 18367319)
- the compound inhibits the reaction [Estradiol results in decreased expression of PER2 mRNA] (PMID 18728223)
- [Estradiol co-treated with the compound] results in increased expression of PGR mRNA (PMID 26879975)
- the compound inhibits the reaction [Estradiol results in increased expression of PGR mRNA] (PMID 26879975)
- the compound inhibits the reaction [Lipopolysaccharides results in increased expression of RELA protein] (PMID 31470850)
- SFRP5 protein affects the reaction [the compound inhibits the reaction [Lipopolysaccharides results in increased expression of RELA protein]] (PMID 31470850)
- the compound inhibits the reaction [Estradiol results in increased expression of S100A6 protein] (PMID 26879975)
- SFRP5 protein affects the reaction [the compound inhibits the reaction [Lipopolysaccharides results in increased secretion of TNF protein]] (PMID 31470850)
- SOD1 protein mutant form affects the susceptibility to the compound (PMID 33269387)
- [SOD1 protein mutant form affects the susceptibility to the compound] which results in decreased expression of USP33 mRNA (PMID 33269387)
- [SOD1 protein mutant form affects the susceptibility to the compound] which results in decreased expression of USP50 mRNA (PMID 33269387)
- [SOD1 protein mutant form affects the susceptibility to the compound] which results in decreased expression of VCPIP1 mRNA (PMID 33269387)
- [SOD1 protein mutant form affects the susceptibility to the compound] which results in increased expression of UBXN1 mRNA (PMID 33269387)
- [SOD1 protein mutant form affects the susceptibility to the compound] which results in increased expression of YOD1 mRNA (PMID 33269387)
- [Progesterone co-treated with the compound] results in increased expression of SPINK1 mRNA (PMID 18367319)
- [Streptozocin co-treated with the compound] results in increased expression of TFAP2A protein (PMID 23471663)
- the compound inhibits the reaction [Streptozocin results in increased expression of TIMP2 mRNA] (PMID 23471663)
- the compound inhibits the reaction [Streptozocin results in increased secretion of TIMP2 protein] (PMID 23471663)
- the compound inhibits the reaction [Lipopolysaccharides results in increased secretion of TNF protein] (PMID 31470850)

Effects on cell and tissue processes:
- the compound affects the reaction [PTK2B protein affects alkaline phosphatase activity], in Skull, Osteoclasts (PMID 29428397)
- [AHR protein results in increased susceptibility to the compound] which results in increased apoptotic process, in Liver, Cell Line, Tumor (PMID 24481452)
- the compound inhibits the reaction [Ceramides results in increased apoptotic process], in Osteoblasts, Cell Line (PMID 15748701)
- the compound inhibits the reaction [Nitroprusside results in increased apoptotic process], in Osteoblasts, Cell Line (PMID 15748701)
- the compound results in increased apoptotic process, in Liver, Cell Line, Tumor (PMID 24481452)
- the compound affects the reaction [PTK2B protein affects bone mineralization], in Skull, Osteoclasts (PMID 29428397)
- the compound inhibits the reaction [FKRP protein mutant form results in decreased bone mineralization], in Femur (PMID 29571322)
- the compound inhibits the reaction [FKRP protein mutant form results in decreased bone mineralization], in Tibia (PMID 29571322)
- the compound results in increased bone mineralization, in Skull, Osteoclasts (PMID 29428397)
- the compound affects calcium channel activity, in Myocytes, Cardiac, Cells, Cultured (PMID 24205315)
- the compound affects cardiac muscle cell contraction, in Myocytes, Cardiac, Cells, Cultured (PMID 24205315)
- the compound inhibits the reaction [IL6 protein results in increased cell chemotaxis], in RAW 264.7 Cells (PMID 32828944)
- [AHR protein results in increased susceptibility to the compound] which results in decreased cell population proliferation, in Liver, Cell Line, Tumor (PMID 24481452)
- [APC protein affects the susceptibility to the compound] which affects cell population proliferation, in Colon (PMID 24431404)
- the compound results in decreased cell population proliferation, in T-Lymphocytes (PMID 19031437)
- the compound inhibits the reaction [Estradiol results in increased cellular metabolic process], in Oviducts, Epithelial Cells, Cells, Cultured (PMID 26879975)
- the compound inhibits the reaction [IL6 protein results in increased cellular metabolic process], in RAW 264.7 Cells (PMID 32828944)
- the compound results in decreased cellular metabolic process, in Liver, Cell Line, Tumor (PMID 24481452)
- the compound inhibits the reaction [FKRP protein mutant form results in increased collagen fibril organization], in Leg, Muscle, Skeletal (PMID 29571322)
- the compound inhibits the reaction [FKRP protein mutant form results in increased collagen fibril organization], in Quadriceps Muscle (PMID 29571322)
- the compound inhibits the reaction [FKRP protein mutant form results in increased collagen fibril organization], in Diaphragm (PMID 29571322)
- the compound inhibits the reaction [FKRP protein mutant form results in increased collagen fibril organization], in Heart (PMID 29571322)
- the compound inhibits the reaction [FKRP protein mutant form results in increased collagen fibril organization], in Hamstring Muscles (PMID 29571322)
- [AHR protein results in increased susceptibility to the compound] which results in increased cysteine-type endopeptidase activity, in Liver, Cell Line, Tumor (PMID 24481452)
- the compound results in decreased embryonic morphogenesis, in Embryoid Bodies, Cells, Cultured (PMID 26385866)
- the compound results in decreased embryonic morphogenesis, in Embryonal Carcinoma Stem Cells, Embryoid Bodies (PMID 29990529)
- ESR1 protein affects the reaction [the compound inhibits the reaction [Oxygen deficiency results in increased lactate dehydrogenase activity]], in Hippocampus, Cells, Cultured, Extracellular Fluid (PMID 24846829)
- the compound inhibits the reaction [Oxygen deficiency results in increased lactate dehydrogenase activity], in Embryo, Mammalian, Neocortex, Cells, Cultured, Extracellular Fluid (PMID 28859903)
- the compound inhibits the reaction [Oxygen deficiency results in increased lactate dehydrogenase activity], in Hippocampus, Cells, Cultured, Extracellular Fluid (PMID 24846829)
- the compound inhibits the reaction [FKRP protein mutant form results in increased leukocyte migration involved in inflammatory response], in Leg, Muscle, Skeletal (PMID 29571322)
- the compound inhibits the reaction [FKRP protein mutant form results in increased leukocyte migration involved in inflammatory response], in Diaphragm (PMID 29571322)
- the compound affects the reaction [[APOE protein affects the susceptibility to Dietary Fats] which affects lipid droplet formation], in Aorta (PMID 32828944)
- the compound inhibits the reaction [[1-Methyl-3-isobutylxanthine co-treated with Dexamethasone co-treated with INS1 protein] results in increased lipid droplet formation], in 3T3-L1 Cells (PMID 31470850)
- the compound inhibits the reaction [FKRP protein mutant form affects locomotion], in Leg (PMID 29571322)
- the compound inhibits the reaction [FKRP protein mutant form affects muscle cell cellular homeostasis], in Leg, Muscle, Skeletal (PMID 29571322)
- the compound inhibits the reaction [FKRP protein mutant form results in increased necrotic cell death], in Diaphragm (PMID 29571322)
- the compound results in increased negative regulation of cell population proliferation, in Embryoid Bodies, Cells, Cultured (PMID 26385866)
- the compound results in increased negative regulation of cell population proliferation, in Embryonal Carcinoma Stem Cells, Embryoid Bodies (PMID 29990529)
- the compound results in increased proteasome assembly, in Spinal Cord (PMID 33269387)
- the compound results in decreased protein K48-linked ubiquitination, in Spinal Cord (PMID 33269387)
- the compound inhibits the reaction [FKRP protein mutant form affects regulation of heart rate], in Diaphragm (PMID 29571322)
- [ESR1 protein co-treated with ESR2 protein] affects the reaction [the compound affects the reaction [Oxygen deficiency affects regulation of mitochondrial membrane potential]], in Embryo, Mammalian, Neocortex, Cells, Cultured, Mitochondria (PMID 28859903)
- the compound affects the reaction [Oxygen deficiency affects regulation of mitochondrial membrane potential], in Embryo, Mammalian, Neocortex, Cells, Cultured, Mitochondria (PMID 28859903)
- the compound affects the reaction [Oxygen deficiency affects regulation of mitochondrial membrane potential], in Hippocampus, Cells, Cultured, Mitochondria (PMID 24846829)
- the compound inhibits the reaction [FKRP protein mutant form results in decreased respiratory gaseous exchange by respiratory system], in Diaphragm (PMID 29571322)
- the compound inhibits the reaction [FKRP protein mutant form results in increased skeletal muscle hypertrophy], in Leg, Muscle, Skeletal (PMID 29571322)

Compound: Raloxifene Hydrochloride (MeSH D020849)
